Reaction: Landomycin B <=> Landomycin A
KEGG reaction R09362

Equation
Landomycin B <=> Landomycin A

Compounds
* Landomycin A (C18822, C55H74O22)
* Landomycin B (C18823, C49H64O20)

Substrate-product pairs
* Landomycin A / Landomycin B (RC00049)

Pathways
* Biosynthesis of type II polyketide products (map01057)

Orthologs
* L-rhodinosyltransferase (lndGT4, lanGT4, K15935)

Comment
* iteratively acting L-rhodinosyltransferase, lanGT4 (also R09349)

References
* Luzhetskyy A et al. Iteratively acting glycosyltransferases involved in the hexasaccharide biosynthesis of landomycin A. Chem Biol 12:725-9 (2005) PMID:16039521
